Ortholog: glycosyltransferase XagB
KEGG ortholog K20327
Symbol: xagB

Pathways:
Quorum sensing (map02024)

Functional classification:
KEGG Orthology (KO) > Brite Hierarchies > Protein families: metabolism > Glycosyltransferases
Glycosyltransferases > Polysaccharide > Bacterial polysaccharide (excluding LPS)

Cross-references:
COG: COG1215
CAZy: GT2

References:
Tao F et al. Quorum sensing modulation of a putative glycosyltransferase gene cluster essential for Xanthomonas campestris biofilm formation. Environ Microbiol 12:3159-70 (2010) doi:10.1111/j.1462-2920.2010.02288.x
